Complex: LCP2-PLCG1-VAV1 complex
Species: Homo sapiens
Database: CORUM
Description: SLP-76 inducibly associated with both Vav and catalytically active ITK, which efficiently phosphorylated a PLC-gamma1 fragment at Tyr783 in vitro.
Synonyms: SLP-76-PLC-gamma-1-VAV complex, alpha-TCR stimulated
Functions: signaling; phosphatidylinositol-mediated signaling
Cell line: Jurkat cells
Purification: coimmunoprecipitation
Reference: PMID 17148460

Subunits (3):
- LCP2 (lymphocyte cytosolic protein 2): Lymphocyte cytosolic protein 2
- VAV1 (vav guanine nucleotide exchange factor 1): Proto-oncogene vav
- PLCG1 (phospholipase C gamma 1): 1-phosphatidylinositol 4,5-bisphosphate phosphodiesterase gamma-1
